One subsystem of plata_orig_xml (BioModels MODEL2408040005), a genome-scale metabolic model of an unnamed organism: 23 reactions and 24 genes.

1. aldehyde reductase, EC 1.1.1.21
   D_Glyceraldehyde + H + Nicotinamide adenine dinucleotide phosphate reduced <-> Glycerol + NADP+  (cytoplasm)
   Genes: MAL13P1_324

2. pyruvate kinase, EC 2.7.1.40
   ADP + H + Phosphoenolpyruvate -> ATP + Pyruvate  (apicoplast)
   Genes: PF10_0363

3. PDH[ap], EC 1.2.4.1, 2.3.1.12, 1.8.1.4
   Coenzyme_A + NAD+ + Pyruvate -> Acetyl_CoA + CO2 + Nicotinamide adenine dinucleotide reduced  (apicoplast)
   Genes: ((PF11_0256) or (PF14_0441)) and (PF10_0407) and (PFC0170c) and ((PF08_0066) or (PFL1550w))

4. fumarate hydratase, EC 4.2.1.2
   Fumarate + H2O <-> L_Malate  (mitochondria)
   Genes: PFI1340w

5. malate dehydrogenase (acceptor), EC 1.1.99.16
   L_Malate + Ubiquinone_8 -> Oxaloacetate + Ubiquinol_8  (mitochondria)
   Genes: PFF0815w

6. Malate dehydrogenase  mitochondrial, EC 1.1.1.37
   L_Malate + NAD+ <-> H + Nicotinamide adenine dinucleotide reduced + Oxaloacetate  (mitochondria)
   Genes: PFF0895w

7. Succinate-CoA ligase (ADP-forming), EC 6.2.1.5
   ATP + Coenzyme_A + Succinate <-> ADP + Phosphate + Succinyl_CoA  (mitochondria)
   Genes: PF14_0295

8. D sorbitol reductase, EC 1.1.1.21
   D_Glucose + H + NADP+ -> Nicotinamide adenine dinucleotide phosphate reduced + D_Sorbitol  (cytoplasm)
   Genes: MAL13P1_324

9. D-Lactaldehyde:NAD+ 1-oxidoreductase, EC 1.1.1.21
   H + Methylglyoxal + Nicotinamide adenine dinucleotide phosphate reduced <-> NADP+ + lald_D  (cytoplasm)
   Genes: MAL13P1_324

10. HCO3 equilibration reaction, EC 4.2.1.1
   CO2 + H2O -> H + Bicarbonate  (cytoplasm)
   Genes: PF11_0410

11. Tyrosine transaminase, EC 2.6.1.5
   2_Oxoglutarate + L_Tyrosine <-> L_Glutamate + 34hpp  (cytoplasm)
   Genes: PFB0200c

12. Aspartate transaminase, EC 2.6.1.1
   2_Oxoglutarate + L_Aspartate <-> L_Glutamate + Oxaloacetate  (cytoplasm)
   Genes: PFB0200c

13. Phosphoenolpyruvate carboxykinase (ATP), EC 4.1.1.49
   ATP + Oxaloacetate -> ADP + CO2 + Phosphoenolpyruvate  (cytoplasm)
   Genes: PF13_0234

14. Phosphoenolpyruvate carboxylase, EC 4.1.1.31
   CO2 + H2O + Phosphoenolpyruvate -> H + Oxaloacetate + Phosphate  (cytoplasm)
   Genes: PF14_0246

15. MDHc, EC 1.1.1.37
   L_Malate + NAD+ <-> H + Nicotinamide adenine dinucleotide reduced + Oxaloacetate  (cytoplasm)
   Genes: PFF0895w

16. Pyruvate kinase, EC 2.7.1.40
   ADP + H + Phosphoenolpyruvate -> ATP + Pyruvate  (cytoplasm)
   Genes: PFF1300w

17. PYK[ap]2, EC 2.7.1.40
   H + Phosphoenolpyruvate + gdp -> Pyruvate + gtp  (apicoplast)
   Genes: PF10_0363

18. acetyl-CoA C-acetyltransferase, EC 2.3.1.9
   2 Acetyl_CoA <-> Acetoacetyl_CoA + Coenzyme_A  (cytoplasm)
   Genes: PF14_0484

19. Acetate-CoA ligase (ADP-forming), EC 6.2.1.13
   Acetate + ATP + Coenzyme_A -> Acetyl_CoA + ADP + Phosphate  (cytoplasm)
   Genes: PF14_0357

20. Acetate-CoA ligase, EC 6.2.1.1
   Acetate + ATP + Coenzyme_A -> Acetyl_CoA + AMP + Diphosphate  (cytoplasm)
   Genes: PFF1350c

21. Acetate-CoA ligase (ADP-forming), EC 6.2.1.13
   ATP + Coenzyme_A + Propionate n C30 -> ADP + Phosphate + Propanoyl_CoA  (cytoplasm)
   Genes: PF14_0357

22. hydroxyacylglutathione hydrolase, EC 3.1.2.6
   H2O + R S Lactoylglutathione -> Reduced_glutathione + H + D_Lactate  (cytoplasm)
   Genes: (PFD0311w) or (PFL0285w)

23. lactoylglutathione lyase, EC 4.4.1.5
   Reduced_glutathione + Methylglyoxal -> R S Lactoylglutathione  (cytoplasm)
   Genes: (PF11_0145) or (PFF0230c)

Genes: MAL13P1_324, PF10_0363, PF14_0484, PF14_0357, PFF1350c, PFD0311w, PFL0285w, PF11_0145, PFF0230c, PFF0815w, PF14_0246, PF13_0234, PFI1340w, PF14_0295, PFF1300w, PF11_0410, PFB0200c, PF11_0256, PF14_0441, PF10_0407, PFC0170c, PF08_0066, PFL1550w, PFF0895w

Subsystem: Carbohydrates PyruvateMetabolism